Curated chemical-gene interactions, Comparative Toxicogenomics Database
Organism: Mus musculus

The compound results in increased expression of mRNA:
- Il1b, Il6 (PMID 18523641)
- S100a8, S100a9 (PMID 36100043)

The compound results in increased expression of protein:
- S100a8, S100a9 (PMID 36100043)
- Gpt (PMID 32619556)

The compound results in increased phosphorylation of protein:
- Bcl2 (PMID 10606283)

The compound results in increased expression of:
- Fas (PMID 16166447)

The compound results in decreased expression of protein:
- Mki67 (PMID 38546343)

The compound results in decreased expression of mRNA:
- Tnf (PMID 18523641)

Interactions in context:
- [the compound co-treated with Doxorubicin] results in decreased expression of ACO2 protein (PMID 20457137)
- [the compound co-treated with Doxorubicin] results in decreased expression of ALDOA protein (PMID 20457137)
- [the compound results in increased phosphorylation of BCL2 protein] inhibits the reaction [BCL2 protein binds to BAX protein] (PMID 10606283)
- BCL2 affects the susceptibility to the compound (PMID 10606283)
- [the compound co-treated with Doxorubicin] results in increased expression of CKM protein (PMID 20457137)
- [Ketoconazole co-treated with the compound] results in increased expression of CYP3A11 mRNA (PMID 24488374)
- [the compound co-treated with Doxorubicin] results in increased expression of DBI protein (PMID 20457137)
- [the compound co-treated with Doxorubicin] results in increased expression of GAPDH protein (PMID 20457137)
- [the compound co-treated with Doxorubicin] results in decreased expression of IDH2 protein (PMID 20457137)
- [the compound co-treated with Doxorubicin] results in decreased expression of LDHA protein (PMID 20457137)
- METTL14 protein inhibits the reaction [the compound results in decreased expression of MKI67 protein] (PMID 38546343)
- METTL14 protein results in decreased susceptibility to the compound (PMID 38546343)
- [Celecoxib co-treated with the compound] results in decreased expression of PLA2G4A protein (PMID 16052515)
- [Celecoxib co-treated with the compound] results in increased expression of PPARG protein (PMID 16052515)
- [Celecoxib co-treated with the compound] results in decreased expression of PTGES protein (PMID 16052515)
- [Celecoxib co-treated with the compound] results in increased expression of TRP53 protein (PMID 16052515)
- [the compound co-treated with Doxorubicin] results in increased expression of UQCRFS1 protein (PMID 20457137)
- [Celecoxib co-treated with the compound] results in decreased expression of VEGFA protein (PMID 16052515)

Effects on cell and tissue processes:
- [the compound co-treated with alvocidib] results in increased apoptotic process, in Prostate, Cells (PMID 16921509)
- [the compound co-treated with BCL2] affects apoptotic process, in Tumor Cells, Cultured (PMID 10606283)
- [the compound co-treated with BCL2] affects cell population proliferation, in Tumor Cells, Cultured (PMID 10606283)
- the compound affects fumarate metabolic process, in Heart (PMID 36100043)
- the compound affects fumarate metabolic process, in Serum (PMID 36100043)
- [the compound affects fumarate metabolic process] which results in decreased abundance of fumaric acid, in Serum (PMID 36100043)
- [the compound affects fumarate metabolic process] which results in increased abundance of fumaric acid, in Heart (PMID 36100043)
- the compound affects tyrosine metabolic process, in Kidney (PMID 36100043)
- the compound affects tyrosine metabolic process, in Serum (PMID 36100043)
- [the compound affects tyrosine metabolic process] which results in decreased abundance of Tyrosine, in Serum (PMID 36100043)
- [the compound affects tyrosine metabolic process] which results in increased abundance of Tyrosine, in Kidney (PMID 36100043)
- [Ketoconazole results in decreased xenobiotic metabolic process] which results in increased abundance of the compound, in Plasma (PMID 24488374)
- [Ritonavir results in decreased xenobiotic metabolic process] which results in increased abundance of the compound, in Plasma (PMID 24488374)

Compound: Docetaxel (MeSH D000077143)
